Type: protein
Organism: Homo sapiens

Curated causal relations that act on it:
- DEK (Protein DEK) represses the expression of [this protein] by transcriptional regulation (indirect).
  Evidence (PMID 19229864; Homo sapiens, HeLa cell): We further demonstrated by ChIP analysis that knock-down of DEK caused hyperacetylation of histones around Prx VI promoter which is upregulated in our profile.

Regulated entity: PRDX5
Identifier: P30044
Protein name: Peroxiredoxin-5, mitochondrial